MNXR199195: reaction in the MetaNetX namespace

Reaction: UDP (MNXM1102128) + 3-O-[beta-D-galactosyl-(1->2)-beta-D-glucuronosyl]-quillate (MNXM1413212) + H(+) (MNXM1) = UDP-alpha-D-galactose (MNXM1104754) + 3-O-(beta-D-glucuronosyl)-quillate (MNXM1413211)
Mass and charge balanced.
Compounds:
- UDP (MNXM1102128; chebi:58223), C9H11N2O12P2, charge -3, SMILES O=C1C=CN([C@@H]2O[C@H](COP(=O)([O-])OP(=O)([O-])[O-])[C@@H](O)[C@H]2O)C(=O)N1
- 3-O-[beta-D-galactosyl-(1->2)-beta-D-glucuronosyl]-quillate (MNXM1413212; chebi:234160), C42H62O16, charge -2, SMILES CC1(C)CC[C@]2(C(=O)[O-])[C@H](O)C[C@]3(C)C(=CC[C@@H]4[C@@]5(C)CC[C@H](O[C@@H]6O[C@H](C(=O)[O-])[C@@H](O)[C@H](O)[C@H]6O[C@@H]6O[C@H](CO)[C@H](O)[C@H](O)[C@H]6O)[C@@](C)(C=O)[C@@H]5CC[C@]43C)[C@@H]2C1
- H(+) (MNXM1; mnx:PROTON), H, charge 1, SMILES [H+]
- UDP-alpha-D-galactose (MNXM1104754; chebi:66914), C15H22N2O17P2, charge -2, SMILES O=C1C=CN([C@@H]2O[C@H](COP(=O)([O-])OP(=O)([O-])O[C@H]3O[C@H](CO)[C@H](O)[C@H](O)[C@H]3O)[C@@H](O)[C@H]2O)C(=O)N1
- 3-O-(beta-D-glucuronosyl)-quillate (MNXM1413211; chebi:234159), C36H52O11, charge -2, SMILES CC1(C)CC[C@]2(C(=O)[O-])[C@H](O)C[C@]3(C)C(=CC[C@@H]4[C@@]5(C)CC[C@H](O[C@@H]6O[C@H](C(=O)[O-])[C@@H](O)[C@H](O)[C@H]6O)[C@@](C)(C=O)[C@@H]5CC[C@]43C)[C@@H]2C1
EC numbers: 2.4.1.-

The same reaction in each source database:
- KEGG R13152: Quillaic acid 3-O-beta-D-glucuronide + UDP-alpha-D-galactose <=> Quillaic acid 3-O-beta-D-galactosyl-1,2-beta-D-glucuronide + UDP
